SBML model, repository biomodels-net/path2models: Neuroactive ligand-receptor interaction (part 1 of 2)

Organism: Homo sapiens
Annotated as: KEGG hsa04080

Model of “Neuroactive ligand-receptor interaction” in “Homo sapiens (human)”
Original Entry
KGML comment: “Creation date: Oct 8, 2010 14:38:10 +0900 (JST)”
KGML version was: 0.71

Compartments: Neuroactive ligand-receptor interaction (size 1)

Species
- GZMA: symbol qual_GZMA; KEGG hsa:1511; KEGG hsa:2147; KEGG hsa:3001; KEGG hsa:5340; KEGG hsa:5644; KEGG hsa:5645; KEGG hsa:5646; GeneID 1511. Original Kegg Entry Description for “CTSG, CATG, CG, MGC23078”: cathepsin G (EC:3.4.21.20) Description for “F2, PT”: coagulation factor II (thrombin) Description for “GZMA, CTLA3, HFSP”: granzyme A (granzyme 1, cytotoxic T-lymphocyte-associated serine esterase 3) (EC:3.4.21.78) Description for “PLG, DKFZp779M0222”: plasminogen Description for “PRSS1, DKFZp779A0837, FLJ57296, MGC120175, MGC149362, TRP1, TRY1, TRY4, TRYP1”: protease, serine, 1 (trypsin 1) (EC:3.4.21.4) Description for “PRSS2, MGC111183, MGC120174, MGC120175, TRY2, TRY8, TRYP2”: protease, serine, 2 (trypsin 2) (EC:3.4.21.4) Descr
- GIP: symbol qual_GIP; KEGG C15906. Original Kegg Entry GIP All given names: Glucose-dependent insulinotropic peptide Gastric inhibitory peptide GIP
- Glucagon: symbol qual_Glucagon; KEGG C01501. Original Kegg Entry Glucagon Formula: C153H225N43O49S
- GLP-1: symbol qual_GLP1; KEGG C16048; KEGG C16049. Original Kegg Entry GLP-1 All given names: Glucagon-like peptide 1 GLP-1 GLP-2 All given names: Glucagon-like peptide 2 GLP-2
- PTH: symbol qual_PTH; KEGG C16051; KEGG C16053. Original Kegg Entry PTH All given names: Parathyroid hormone Parathormone PTH TIP39 All given names: Tuberoinfundibular peptide of 39 residues TIP39
- GHRH(1-29): symbol qual_GHRH129; KEGG C16085. Original Kegg Entry GHRH(1-29) All given names: Growth hormone-releasing hormone (1-29) Growth hormone-releasing factor (1-29) GHRH(1-29)
- PACAP-38: symbol qual_PACAP38; KEGG C16088; KEGG C16089. Original Kegg Entry PACAP-38 All given names: Pituitary adenylate cyclase-activating peptide-38 PACAP-38 PACAP-27 All given names: Pituitary adenylate cyclase-activating peptide-27 PACAP-27
- Vitrum: symbol qual_Vitrum; KEGG C13523. Original Kegg Entry Vitrum All given names: Secretin Vitrum Formula: C128H216N44O38(R1)(R2)
- VIP: symbol qual_VIP; KEGG C16119. Original Kegg Entry VIP All given names: Vasoactive intestinal peptide VIP
- CRH: symbol qual_CRH; KEGG C16079; KEGG C16080; KEGG C16081; KEGG C16082. Original Kegg Entry CRH All given names: Corticotropin releasing hormone Corticoliberin CRH Urocortin I Urocortin II Urocortin III
- LTC4: symbol qual_LTC4; KEGG C02166; KEGG C05951; KEGG C05952; CHEBI:16978; CHEBI:15650. Original Kegg Entry LTC4 All given names: Leukotriene C4 LTC4 Formula: C30H47N3O9S LTD4 All given names: Leukotriene D4 LTD4 Formula: C25H40N2O6S (7E,9E,11Z,14Z)-(5S,6R)-6-(Cystein-S-yl)-5-hydroxyicosa-7,9,11,14-tetraenoate All given names: Leukotriene E4 LTE4 (7E,9E,11Z,14Z)-(5S,6R)-6-(Cystein-S-yl)-5-hydroxyeicosa-7,9,11,14-tetraenoate (7E,9E,11Z,14Z)-(5S,6R)-6-(Cystein-S-yl)-5-hydroxyicosa-7,9,11,14-tetraenoate Formula: C23H37NO5S
- Relaxin-1: symbol qual_Relaxin1; KEGG C16121; KEGG C16122; KEGG C16123. Original Kegg Entry Relaxin-1 Relaxin-2 Relaxin-3
- MAS1: symbol qual_MAS1; KEGG hsa:4142; GeneID 4142; OMIM:165180; Ensembl ENSG00000130368; UniProt P04201 MAS1; hgnc HGNC:6899. Original Kegg Entry Description for “MAS1, MAS, MGC119966”: MAS1 oncogene
- Angiotensin (1-7): symbol qual_Angiotensin_17; KEGG C15850; CHEBI:55438. Original Kegg Entry Angiotensin (1-7) Formula: C41H62N12O11
- TRH: symbol qual_TRH; KEGG C03958; CHEBI:35940. Original Kegg Entry Thyroliberin All given names: Thyrotropin-releasing hormone TRH Protirelin Thyroliberin Formula: C16H22N6O4
- GnRH-I: symbol qual_GnRHI; KEGG C07607; KEGG C16084. Original Kegg Entry GnRH-I All given names: Gonadotropin-releasing hormone I Gonadorelin Gonadoliberin I GnRH-I Formula: C55H75N17O13 GnRH-II All given names: Gonadotropin-releasing hormone II Gonadoliberin-II GnRH-II
- MCHR: symbol qual_MCHR; KEGG hsa:2847; KEGG hsa:84539; GeneID 2847; GeneID 84539; OMIM:601751; OMIM:606111; Ensembl ENSG00000128285; Ensembl ENSG00000152034. Original Kegg Entry Description for “MCHR1, GPR24, MCH1R, MGC32129, SLC1”: melanin-concentrating hormone receptor 1 Description for “MCHR2, GPR145, GPRv17, MCH-2R, MCH-R2, MCH2, MCH2R, MCHR-2, SLT”: melanin-concentrating hormone receptor 2
- MCH: symbol qual_MCH; KEGG C16030. Original Kegg Entry MCH All given names: Melanin-concentrating hormone MCH
- Prolactin-releasing peptide-31: symbol qual_Prolactinreleasing_peptide31; KEGG C16086; KEGG C16087. Original Kegg Entry Prolactin-releasing peptide-31 Prolactin-releasing peptide-20
- AVP: symbol qual_AVP; KEGG C13662; CHEBI:34543. Original Kegg Entry ADH All given names: Arg-vasopressin Argipressin 8-L-Arginine vasopressin AVP ADH Formula: C46H65N15O12S2
- Urotensin II: symbol qual_Urotensin_II; KEGG C16016. Original Kegg Entry Urotensin II
- Neurokinin B: symbol qual_Neurokinin_B; KEGG C16098. Original Kegg Entry Tachykinin-3 All given names: Neurokinin B Neuromedin K Tachykinin-3 Formula: C55H79N13O14S2
- Substance K: symbol qual_Substance_K; KEGG C16097. Original Kegg Entry Neuromedin L All given names: Neurokinin A Substance K Neuromedin L Formula: C50H80N14O14S
- Substance P: symbol qual_Substance_P; KEGG C16094. Original Kegg Entry Substance P
- Somatostatin-2: symbol qual_Somatostatin2; KEGG C16021; KEGG C16022. Original Kegg Entry Somatostatin-2 All given names: Somatostatin-28 Somatostatin-2 Somatostatin-1 All given names: Somatostatin-14 Somatostatin-1
- OT: symbol qual_OT; KEGG C00746; CHEBI:7872. Original Kegg Entry OXT All given names: Oxytocin Ocytocin OT OXT Formula: C43H66N12O12S2
- Orexin A: symbol qual_Orexin_A; KEGG C16105; KEGG C16106. Original Kegg Entry Orexin A Orexin B
- Neurotensin: symbol qual_Neurotensin; KEGG C01836; CHEBI:7542. Original Kegg Entry Neurotensin
- Neuropeptide W-30: symbol qual_Neuropeptide_W30; KEGG C16032; KEGG C16033; KEGG C16034; KEGG C16035. Original Kegg Entry Neuropeptide W-30 Neuropeptide W-23 Neuropeptide B-29 Neuropeptide B-23
- Peptide YY: symbol qual_Peptide_YY; KEGG C15949; KEGG C16118; KEGG C16117. Original Kegg Entry Neuropeptide Y Peptide YY Pancreatic polypeptide
- Neuropeptide FF: symbol qual_Neuropeptide_FF; KEGG C16112. Original Kegg Entry Neuropeptide FF
- NMU: symbol qual_NMU; KEGG C15869. Original Kegg Entry NMU All given names: Neuromedin U NMU
- Motilin: symbol qual_Motilin; KEGG C16047. Original Kegg Entry Motilin
- ACTH: symbol qual_ACTH; KEGG C02017; CHEBI:3892. Original Kegg Entry ACTH All given names: Corticotropin Adrenocorticotropic hormone ACTH
- ACTH: symbol qual_ACTH_1; KEGG C02017; KEGG C02758; KEGG C16136; KEGG C16137; CHEBI:3892. Original Kegg Entry ACTH All given names: Corticotropin Adrenocorticotropic hormone ACTH alpha-MSH All given names: alpha-Melanotropin alpha-Melanocyte-stimulating hormone alpha-Intermedin alpha-MSH beta-MSH All given names: beta-Melanotropin beta-Melanocyte-stimulating hormone beta-MSH gamma-MSH All given names: gamma-Melanotropin gamma-Melanocyte-stimulating hormone gamma-MSH
- Metastin: symbol qual_Metastin; KEGG C16090; KEGG C16091; KEGG C16092; KEGG C16093. Original Kegg Entry Metastin Kisspeptin-14 Kisspeptin-13 Kisspeptin-10
- Ghrelin: symbol qual_Ghrelin; KEGG C16025. Original Kegg Entry Ghrelin
- CGA: symbol qual_CGA; KEGG hsa:1081; KEGG hsa:7252; GeneID 1081; GeneID 7252; OMIM:118850; OMIM:188540; Ensembl ENSG00000135346; Ensembl ENSG00000134200. Original Kegg Entry Description for “CGA, CG-ALPHA, FSHA, GPHA1, GPHa, HCG, LHA, TSHA”: glycoprotein hormones, alpha polypeptide Description for “TSHB, TSH-BETA”: thyroid stimulating hormone, beta
- CGA: symbol qual_CGA_1; KEGG hsa:1081; KEGG hsa:3972; GeneID 1081; GeneID 3972; OMIM:118850; OMIM:152780; Ensembl ENSG00000135346; Ensembl ENSG00000104826. Original Kegg Entry Description for “CGA, CG-ALPHA, FSHA, GPHA1, GPHa, HCG, LHA, TSHA”: glycoprotein hormones, alpha polypeptide Description for “LHB, CGB4, LSH-B, hLHB”: luteinizing hormone beta polypeptide
- CGA: symbol qual_CGA_2; KEGG hsa:1081; KEGG hsa:2488; GeneID 1081; GeneID 2488; OMIM:118850; OMIM:136530; Ensembl ENSG00000135346; Ensembl ENSG00000131808. Original Kegg Entry Description for “CGA, CG-ALPHA, FSHA, GPHA1, GPHa, HCG, LHA, TSHA”: glycoprotein hormones, alpha polypeptide Description for “FSHB”: follicle stimulating hormone, beta polypeptide
- TACR3: symbol qual_TACR3; KEGG hsa:6870; GeneID 6870; OMIM:162332; Ensembl ENSG00000169836; UniProt P29371 TACR3; hgnc HGNC:11528. Original Kegg Entry Description for “TACR3, MGC148060, MGC148061, NK-3R, NK3R, NKR, TAC3RL”: tachykinin receptor 3
- TACR2: symbol qual_TACR2; KEGG hsa:6865; GeneID 6865; OMIM:162321; Ensembl ENSG00000075073; UniProt P21452 TACR2; hgnc HGNC:11527. Original Kegg Entry Description for “TACR2, NK2R, NKNAR, SKR, TAC2R”: tachykinin receptor 2
- KISS1R: symbol qual_KISS1R; KEGG hsa:84634; GeneID 84634; OMIM:604161; Ensembl ENSG00000116014; UniProt Q969F8 KISS1R; hgnc HGNC:4510. Original Kegg Entry Description for “KISS1R, AXOR12, GPR54, HOT7T175”: KISS1 receptor
- MC2R: symbol qual_MC2R; KEGG hsa:4158; GeneID 4158; OMIM:607397; Ensembl ENSG00000185231; UniProt Q01718 MC2R; UniProt A8K016 MC2R; hgnc HGNC:6930. Original Kegg Entry Description for “MC2R, ACTHR, MGC125798”: melanocortin 2 receptor (adrenocorticotropic hormone)
- Galanin: symbol qual_Galanin; KEGG C15901. Original Kegg Entry Galanin
- Endothelin-1: symbol qual_Endothelin1; KEGG C16010; KEGG C16012; KEGG C16013. Original Kegg Entry Endothelin-1 Endothelin-2 Endothelin-3
- CCK-8: symbol qual_CCK8; KEGG C16114. Original Kegg Entry CCK-8 All given names: Cholecystokinin-8 CCK-8
- GRP: symbol qual_GRP; KEGG C15995; KEGG C16115. Original Kegg Entry Bombesin GRP All given names: Gastrin-releasing peptide GRP
- Apelin-36: symbol qual_Apelin36; KEGG C15856; KEGG C15855. Original Kegg Entry Apelin-36 Apelin-13
- Morphine: symbol qual_Morphine; KEGG C02210; KEGG C11684; KEGG C16041; KEGG C16042; KEGG C16043; KEGG C15890; KEGG C15891; KEGG C01574. Original Kegg Entry beta-Endorphin Methionine enkephalin All given names: MET-enkephalin Methionine enkephalin Formula: C27H35N5O7S Leu-enkephalin Met-enkephalin-Arg-Gly-Leu Met-enkephalin-Arg-Phe Endomorphin-1 Endomorphin-2 Dynorphin A All given names: Dynorphin Dynorphin A Rimorphin All given names: Dynorphin B Rimorphin Morphine Formula: C17H19NO3
- Serotonin: symbol qual_Serotonin; KEGG C00780; CHEBI:28790. Original Kegg Entry Enteramine All given names: Serotonin 3-(2-Aminoethyl)-1H-indol-5-ol 5-Hydroxytryptamine Enteramine Formula: C10H12N2O
- PAF: symbol qual_PAF; KEGG C04598; CHEBI:36707. Original Kegg Entry PAF All given names: 2-Acetyl-1-alkyl-sn-glycero-3-phosphocholine Platelet-activating factor PAF Formula: C10H22NO7PR
- PRL: symbol qual_PRL; KEGG hsa:5617; GeneID 5617; OMIM:176760; Ensembl ENSG00000172179; UniProt P01236 PRL; UniProt Q5THQ0; hgnc HGNC:9445. Original Kegg Entry Description for “PRL”: prolactin
- PRLR: symbol qual_PRLR; KEGG hsa:5618; GeneID 5618; OMIM:176761; Ensembl ENSG00000113494; UniProt P16471 PRLR; hgnc HGNC:9446. Original Kegg Entry Description for “PRLR, hPRLrI”: prolactin receptor
- LEPR: symbol qual_LEPR; KEGG hsa:3953; GeneID 3953; OMIM:601007; Ensembl ENSG00000116678; UniProt P48357 LEPR; UniProt Q4G138; hgnc HGNC:6554. Original Kegg Entry Description for “LEPR, CD295, DKFZp686B1731, LEP-R, OB-R, OBR”: leptin receptor
- THR: symbol qual_THR; KEGG hsa:7067; KEGG hsa:7068; GeneID 7067; GeneID 7068; OMIM:190120; OMIM:190160; Ensembl ENSG00000126351; Ensembl ENSG00000151090. Original Kegg Entry Description for “THRA, AR7, EAR7, ERB-T-1, ERBA, ERBA1, MGC000261, MGC43240, NR1A1, THRA1, THRA2, c-ERBA-1”: thyroid hormone receptor, alpha Description for “THRB, ERBA-BETA, ERBA2, GRTH, MGC126109, MGC126110, NR1A2, PRTH, THR1, THRB1, THRB2”: thyroid hormone receptor, beta (erythroblastic leukemia viral (v-erb-a) oncogene homolog 2, avian)
- LEP: symbol qual_LEP; KEGG hsa:3952; GeneID 3952; OMIM:164160; Ensembl ENSG00000174697; UniProt P41159 LEP; UniProt A4D0Y8; hgnc HGNC:6553. Original Kegg Entry Description for “LEP, FLJ94114, OB, OBS”: leptin
- GH2: symbol qual_GH2; KEGG hsa:1442; KEGG hsa:2688; KEGG hsa:2689; GeneID 1442; GeneID 2688; GeneID 2689; OMIM:150200; OMIM:139250. Original Kegg Entry Description for “CSH1, CS-1, CSA, CSMT, FLJ75407, PL, hCS-A”: chorionic somatomammotropin hormone 1 (placental lactogen) Description for “GH1, GH, GH-N, GHN, IGHD1B, hGH-N”: growth hormone 1 Description for “GH2, GH-V, GHL, GHV, hGH-V”: growth hormone 2
- GHR: symbol qual_GHR; KEGG hsa:2690; GeneID 2690; OMIM:600946; Ensembl ENSG00000112964; UniProt P10912 GHR; hgnc HGNC:4263. Original Kegg Entry Description for “GHR, GHBP”: growth hormone receptor
- NR3C1: symbol qual_NR3C1; KEGG hsa:2908; GeneID 2908; OMIM:138040; Ensembl ENSG00000113580; UniProt P04150 NR3C1; UniProt F1D8N4; UniProt E5KQF5; UniProt E5KQF6. Original Kegg Entry Description for “NR3C1, GCCR, GCR, GR, GRL”: nuclear receptor subfamily 3, group C, member 1 (glucocorticoid receptor)
- TSPO: symbol qual_TSPO; KEGG hsa:706; GeneID 706; OMIM:109610; Ensembl ENSG00000100300; UniProt P30536 TSPO; UniProt B1AH88 TSPO; hgnc HGNC:1158. Original Kegg Entry Description for “TSPO, BPBS, BZRP, DBI, IBP, MBR, PBR, PBS, PKBS, PTBR, mDRC, pk18”: translocator protein (18kDa)
- TRPV1: symbol qual_TRPV1; KEGG hsa:7442; GeneID 7442; OMIM:602076; Ensembl ENSG00000196689; UniProt Q8NER1 TRPV1; hgnc HGNC:12716. Original Kegg Entry Description for “TRPV1, DKFZp434K0220, VR1”: transient receptor potential cation channel, subfamily V, member 1
- GLR: symbol qual_GLR; KEGG hsa:2741; KEGG hsa:2742; KEGG hsa:2743; KEGG hsa:8001; GeneID 2741; GeneID 2742; GeneID 2743; GeneID 8001. Original Kegg Entry Description for “GLRA1, MGC138878, MGC138879, STHE”: glycine receptor, alpha 1 Description for “GLRA2, GLR”: glycine receptor, alpha 2 Description for “GLRB”: glycine receptor, beta Description for “GLRA3”: glycine receptor, alpha 3
- GRI: symbol qual_GRI; KEGG hsa:116443; KEGG hsa:116444; KEGG hsa:2890; KEGG hsa:2891; KEGG hsa:2892; KEGG hsa:2893; KEGG hsa:2894; KEGG hsa:2895. Original Kegg Entry Description for “GRIN3A, FLJ45414, NMDAR-L, NR3A”: glutamate receptor, ionotropic, N-methyl-D-aspartate 3A Description for “GRIN3B, NR3B”: glutamate receptor, ionotropic, N-methyl-D-aspartate 3B Description for “GRIA1, GLUH1, GLUR1, GLURA, GluA1, HBGR1, MGC133252”: glutamate receptor, ionotropic, AMPA 1 Description for “GRIA2, GLUR2, GLURB, GluA2, GluR-K2, HBGR2”: glutamate receptor, ionotropic, AMPA 2 Description for “GRIA3, GLUR-C, GLUR-K3, GLUR3, GLURC, GluA3, MRX94”: glutamate receptor, ionotrophic, AMPA 3 Description for “GRIA4, GLUR4, GLUR4C, GLURD, GluA4”: glutamate
- P2RX: symbol qual_P2RX; KEGG hsa:22953; KEGG hsa:5023; KEGG hsa:5024; KEGG hsa:5025; KEGG hsa:5026; KEGG hsa:5027; KEGG hsa:9127; GeneID 22953. Original Kegg Entry Description for “P2RX2, MGC129601, P2X2”: purinergic receptor P2X, ligand-gated ion channel, 2 Description for “P2RX1, P2X1”: purinergic receptor P2X, ligand-gated ion channel, 1 Description for “P2RX3, MGC129956, P2X3”: purinergic receptor P2X, ligand-gated ion channel, 3 Description for “P2RX4, P2X4, P2X4R”: purinergic receptor P2X, ligand-gated ion channel, 4 Description for “P2RX5, LRH-1, MGC47755, P2X5, P2X5R”: purinergic receptor P2X, ligand-gated ion channel, 5 Description for “P2RX7, MGC20089, P2X7”: purinergic receptor P2X, ligand-gated ion channel, 7 Description f
- GABR: symbol qual_GABR; KEGG hsa:2554; KEGG hsa:2555; KEGG hsa:2556; KEGG hsa:2557; KEGG hsa:2558; KEGG hsa:2559; KEGG hsa:2560; KEGG hsa:2561. Original Kegg Entry Description for “GABRA1, ECA4, EJM, EJM5”: gamma-aminobutyric acid (GABA) A receptor, alpha 1 Description for “GABRA2, FLJ97076”: gamma-aminobutyric acid (GABA) A receptor, alpha 2 Description for “GABRA3, MGC33793”: gamma-aminobutyric acid (GABA) A receptor, alpha 3 Description for “GABRA4”: gamma-aminobutyric acid (GABA) A receptor, alpha 4 Description for “GABRA5, MGC138184”: gamma-aminobutyric acid (GABA) A receptor, alpha 5 Description for “GABRA6, MGC116903, MGC116904”: gamma-aminobutyric acid (GABA) A receptor, alpha 6 Description for “GABRB1”: gamma-aminobutyric aci
- GRIN: symbol qual_GRIN; KEGG hsa:116443; KEGG hsa:116444; KEGG hsa:2902; KEGG hsa:2903; KEGG hsa:2904; KEGG hsa:2905; KEGG hsa:2906; GeneID 116443. Original Kegg Entry Description for “GRIN3A, FLJ45414, NMDAR-L, NR3A”: glutamate receptor, ionotropic, N-methyl-D-aspartate 3A Description for “GRIN3B, NR3B”: glutamate receptor, ionotropic, N-methyl-D-aspartate 3B Description for “GRIN1, MRD8, NMDA1, NMDAR1, NR1”: glutamate receptor, ionotropic, N-methyl D-aspartate 1 Description for “GRIN2A, EPND, NMDAR2A, NR2A”: glutamate receptor, ionotropic, N-methyl D-aspartate 2A Description for “GRIN2B, MGC142178, MGC142180, MRD6, NMDAR2B, NR2B, hNR3”: glutamate receptor, ionotropic, N-methyl D-aspartate 2B Description for “GRIN2C, NMDAR2C, NR2C”: glut
- T3: symbol qual_T3; KEGG C02465; KEGG C01829; CHEBI:18258; CHEBI:18332. Original Kegg Entry T3 All given names: Triiodothyronine 3,3'5-Triiodo-L-thyronine L-3,5,3'-Triiodothyronine 3,5,3'-Triiodothyronine Liothyronine 3,5,3'-Triiodo-L-thyronine T3 Formula: C15H12I3NO4 T4 All given names: Thyroxine Levothyroxin L-Thyroxine O-(4-Hydroxy-3,5-diidophenyl)-3,5-diiodo-L-tyrosine 3,5,3'5'-Tetraiodo-L-thyronine T4 Formula: C15H11I4NO4
- Cortisol: symbol qual_Cortisol; KEGG C00735; CHEBI:17650. Original Kegg Entry Reichstein's substance M All given names: Cortisol Hydrocortisone 11beta,17alpha,21-Trihydroxy-4-pregnene-3,20-dione Kendall's compound F Reichstein's substance M Formula: C21H30O5
- Porphyrin: symbol qual_Porphyrin; KEGG C05113; CHEBI:8337. Original Kegg Entry Porphyrin Formula: C20H14N4
- AEA: symbol qual_AEA; KEGG C11695; CHEBI:2700. Original Kegg Entry AEA All given names: Anandamide Arachidonylethanolamide N-(5Z,8Z,11Z,14Z-icosatetraenoyl)-ethanolamide AEA Formula: C22H37NO2
- N-Oleoyl dopamine: symbol qual_NOleoyl_dopamine; KEGG C12272. Original Kegg Entry N-Oleoyl dopamine Formula: C26H43NO3
- Arachidonoyl dopamine: symbol qual_Arachidonoyl_dopamine; KEGG C12271. Original Kegg Entry Arachidonoyl dopamine Formula: C28H41NO3
- Taurine: symbol qual_Taurine; KEGG C00245; CHEBI:15891. Original Kegg Entry Aminoethylsulfonic acid All given names: Taurine 2-Aminoethanesulfonic acid Aminoethylsulfonic acid Formula: C2H7NO3S
- beta-Alanine: symbol qual_betaAlanine; KEGG C00099; CHEBI:16958. Original Kegg Entry 3-Aminopropanoate All given names: beta-Alanine 3-Aminopropionic acid 3-Aminopropanoate Formula: C3H7NO2
- Gly: symbol qual_Gly; KEGG C00037; CHEBI:15428. Original Kegg Entry Gly All given names: Glycine Aminoacetic acid Gly Formula: C2H5NO2
- L-Cysteate: symbol qual_LCysteate; KEGG C00506; CHEBI:17285. Original Kegg Entry 2-Amino-3-sulfopropionic acid All given names: L-Cysteate L-Cysteic acid 3-Sulfoalanine 2-Amino-3-sulfopropionic acid Formula: C3H7NO5S
- L-Asp: symbol qual_LAsp; KEGG C00049; CHEBI:17053. Original Kegg Entry L-Asp All given names: L-Aspartate L-Aspartic acid 2-Aminosuccinic acid L-Asp Formula: C4H7NO4
- Glutamate: symbol qual_Glutamate; KEGG C00025; CHEBI:16015. Original Kegg Entry Glutamate All given names: L-Glutamate L-Glutamic acid L-Glutaminic acid Glutamate Formula: C5H9NO4
- ATP: symbol qual_ATP; KEGG C00002; KEGG C00075; KEGG C00008; KEGG C00015; CHEBI:15422; CHEBI:15713; CHEBI:16761; CHEBI:17659. Original Kegg Entry Adenosine 5'-triphosphate All given names: ATP Adenosine 5'-triphosphate Formula: C10H16N5O13P3 Uridine triphosphate All given names: UTP Uridine 5'-triphosphate Uridine triphosphate Formula: C9H15N2O15P3 Adenosine 5'-diphosphate All given names: ADP Adenosine 5'-diphosphate Formula: C10H15N5O10P2 Uridine 5'-diphosphate All given names: UDP Uridine 5'-diphosphate Formula: C9H14N2O12P2
- GABA: symbol qual_GABA; KEGG C00334; CHEBI:16865. Original Kegg Entry GABA All given names: 4-Aminobutanoate 4-Aminobutanoic acid 4-Aminobutyrate 4-Aminobutyric acid gamma-Aminobutyric acid GABA Formula: C4H9NO2
- NAAG: symbol qual_NAAG; KEGG C12270. Original Kegg Entry Isospaglumic acid All given names: N-Acetyl-aspartyl-glutamate NAAG Isospaglumic acid Formula: C11H16N2O8
- L-Asp: symbol qual_LAsp_1; KEGG C00025; KEGG C00049; KEGG C00506; CHEBI:16015; CHEBI:17053; CHEBI:17285. Original Kegg Entry Glutamate All given names: L-Glutamate L-Glutamic acid L-Glutaminic acid Glutamate Formula: C5H9NO4 L-Asp All given names: L-Aspartate L-Aspartic acid 2-Aminosuccinic acid L-Asp Formula: C4H7NO4 2-Amino-3-sulfopropionic acid All given names: L-Cysteate L-Cysteic acid 3-Sulfoalanine 2-Amino-3-sulfopropionic acid Formula: C3H7NO5S
- PRLHR: symbol qual_PRLHR; KEGG hsa:2834; GeneID 2834; OMIM:600895; Ensembl ENSG00000119973; UniProt P49683 PRLHR; UniProt A5JUU5; hgnc HGNC:4464. Original Kegg Entry Description for “PRLHR, GPR10, GR3, MGC126539, MGC126541, PrRPR”: prolactin releasing hormone receptor
- NPBWR: symbol qual_NPBWR; KEGG hsa:2831; KEGG hsa:2832; GeneID 2831; GeneID 2832; OMIM:600730; OMIM:600731; Ensembl ENSG00000183729; Ensembl ENSG00000125522. Original Kegg Entry Description for “NPBWR1, GPR7, MGC129755”: neuropeptides B/W receptor 1 Description for “NPBWR2, GPR8”: neuropeptides B/W receptor 2
- MLNR: symbol qual_MLNR; KEGG hsa:2862; GeneID 2862; OMIM:602885; Ensembl ENSG00000102539; UniProt O43193 MLNR; hgnc HGNC:4495. Original Kegg Entry Description for “MLNR, GPR38, MTLR1”: motilin receptor
- GPR156: symbol qual_GPR156; KEGG hsa:165829; KEGG hsa:2550; KEGG hsa:9568; GeneID 165829; GeneID 2550; GeneID 9568; OMIM:610464; OMIM:603540. Original Kegg Entry Description for “GPR156, GABABL, MGC142261, PGR28”: G protein-coupled receptor 156 Description for “GABBR1, FLJ92613, GABABR1, GABBR1-3, GB1, GPRC3A, dJ271M21.1.1, dJ271M21.1.2”: gamma-aminobutyric acid (GABA) B receptor, 1 Description for “GABBR2, FLJ36928, GABABR2, GPR51, GPRC3B, HG20, HRIHFB2099”: gamma-aminobutyric acid (GABA) B receptor, 2
- GRM: symbol qual_GRM; KEGG hsa:2911; KEGG hsa:2912; KEGG hsa:2913; KEGG hsa:2914; KEGG hsa:2915; KEGG hsa:2916; KEGG hsa:2917; KEGG hsa:2918. Original Kegg Entry Description for “GRM1, GPRC1A, GRM1A, MGLUR1, MGLUR1A, mGlu1”: glutamate receptor, metabotropic 1 Description for “GRM2, GLUR2, GPRC1B, MGLUR2, mGlu2”: glutamate receptor, metabotropic 2 Description for “GRM3, GLUR3, GPRC1C, MGLUR3, mGlu3”: glutamate receptor, metabotropic 3 Description for “GRM4, GPRC1D, MGC177594, MGLUR4, mGlu4”: glutamate receptor, metabotropic 4 Description for “GRM5, GPRC1E, MGLUR5, mGlu5”: glutamate receptor, metabotropic 5 Description for “GRM6, CSNB1B, DKFZp686H1993, GPRC1F, MGLUR6, mGlu6”: glutamate receptor, metabotropic 6 Description for “GRM7, F
- VIPR: symbol qual_VIPR; KEGG hsa:7433; KEGG hsa:7434; GeneID 7433; GeneID 7434; OMIM:192321; OMIM:601970; Ensembl ENSG00000114812; Ensembl ENSG00000106018. Original Kegg Entry Description for “VIPR1, FLJ41949, HVR1, II, PACAP-R-2, PACAP-R2, RDC1, V1RG, VAPC1, VIP-R-1, VIPR, VIRG, VPAC1, VPAC1R, VPCAP1R”: vasoactive intestinal peptide receptor 1 Description for “VIPR2, FLJ16511, PACAP-R-3, PACAP-R3, SCZD16, VIP-R-2, VPAC2, VPAC2R, VPCAP2R”: vasoactive intestinal peptide receptor 2
- SCTR: symbol qual_SCTR; KEGG hsa:6344; GeneID 6344; OMIM:182098; Ensembl ENSG00000080293; UniProt P47872 SCTR; UniProt Q8IV17; hgnc HGNC:10608. Original Kegg Entry Description for “SCTR, SR”: secretin receptor
- ADCYAP1R1: symbol qual_ADCYAP1R1; KEGG hsa:117; GeneID 117; OMIM:102981; Ensembl ENSG00000078549; UniProt P41586 ADCYAP1R1; UniProt Q17S10 ADCYAP1R1; UniProt B7ZLA7 ADCYAP1R1; UniProt B8ZZK3 ADCYAP1R1. Original Kegg Entry Description for “ADCYAP1R1, PAC1, PAC1R, PACAPR, PACAPRI”: adenylate cyclase activating polypeptide 1 (pituitary) receptor type I
- PTH: symbol qual_PTH_1; KEGG hsa:5745; KEGG hsa:5746; GeneID 5745; GeneID 5746; OMIM:168468; OMIM:601469; Ensembl ENSG00000160801; Ensembl ENSG00000144407. Original Kegg Entry Description for “PTH1R, MGC138426, MGC138452, PFE, PTHR, PTHR1”: parathyroid hormone 1 receptor Description for “PTH2R, PTHR2”: parathyroid hormone 2 receptor
- GHRHR: symbol qual_GHRHR; KEGG hsa:2692; GeneID 2692; OMIM:139191; Ensembl ENSG00000106128; UniProt Q02643 GHRHR; hgnc HGNC:4266. Original Kegg Entry Description for “GHRHR, GHRFR, GRFR, IGHD1B”: growth hormone releasing hormone receptor
- GLP: symbol qual_GLP; KEGG hsa:2740; KEGG hsa:9340; GeneID 2740; GeneID 9340; OMIM:138032; OMIM:603659; Ensembl ENSG00000112164; Ensembl ENSG00000065325. Original Kegg Entry Description for “GLP1R, MGC138331”: glucagon-like peptide 1 receptor Description for “GLP2R”: glucagon-like peptide 2 receptor
- GCGR: symbol qual_GCGR; KEGG hsa:2642; GeneID 2642; OMIM:138033; Ensembl ENSG00000215644; UniProt P47871 GCGR; hgnc HGNC:4192. Original Kegg Entry Description for “GCGR, FLJ97182, GGR, MGC138246”: glucagon receptor
- GIPR: symbol qual_GIPR; KEGG hsa:2696; GeneID 2696; OMIM:137241; Ensembl ENSG00000010310; UniProt P48546 GIPR; UniProt Q4VBP1; hgnc HGNC:4271. Original Kegg Entry Description for “GIPR, MGC126722, PGQTL2”: gastric inhibitory polypeptide receptor
- CRHR: symbol qual_CRHR; KEGG hsa:1394; KEGG hsa:1395; GeneID 1394; GeneID 1395; OMIM:122561; OMIM:602034; Ensembl ENSG00000120088; Ensembl ENSG00000106113. Original Kegg Entry Description for “CRHR1, CRF-R, CRF-R-1, CRF-R1, CRF1, CRFR-1, CRFR1, CRH-R-1, CRH-R1, CRH-R1h, CRHR, CRHR1L, CRHR1f”: corticotropin releasing hormone receptor 1 Description for “CRHR2, CRF-RB, CRF2, CRFR2, HM-CRF”: corticotropin releasing hormone receptor 2
- CALCR: symbol qual_CALCR; KEGG hsa:10203; KEGG hsa:799; GeneID 10203; GeneID 799; OMIM:114190; OMIM:114131; Ensembl ENSG00000064989; Ensembl ENSG00000004948. Original Kegg Entry Description for “CALCRL, CGRPR, CRLR”: calcitonin receptor-like Description for “CALCR, CRT, CT-R, CTR, CTR1”: calcitonin receptor
- CYSLTR: symbol qual_CYSLTR; KEGG hsa:10800; KEGG hsa:57105; GeneID 10800; GeneID 57105; OMIM:300201; OMIM:605666; Ensembl ENSG00000173198; Ensembl ENSG00000152207. Original Kegg Entry Description for “CYSLTR1, CYSLT1, CYSLT1R, CYSLTR, HG55, HMTMF81, MGC46139”: cysteinyl leukotriene receptor 1 Description for “CYSLTR2, CYSLT2, CYSLT2R, HG57, HPN321, KPG_011, hGPCR21”: cysteinyl leukotriene receptor 2
- RXFP: symbol qual_RXFP; KEGG hsa:122042; KEGG hsa:59350; GeneID 122042; GeneID 59350; OMIM:606655; OMIM:606654; Ensembl ENSG00000133105; Ensembl ENSG00000171509. Original Kegg Entry Description for “RXFP2, GPR106, GREAT, INSL3R, LGR8, LGR8.1, RXFPR2”: relaxin/insulin-like family peptide receptor 2 Description for “RXFP1, LGR7, LGR7.1, LGR7.10, LGR7.2, MGC138347, MGC142177, RXFPR1”: relaxin/insulin-like family peptide receptor 1
- LTB4R: symbol qual_LTB4R; KEGG hsa:1241; KEGG hsa:56413; GeneID 1241; GeneID 56413; OMIM:601531; OMIM:605773; Ensembl ENSG00000213903; Ensembl ENSG00000213906. Original Kegg Entry Description for “LTB4R, BLT1, BLTR, CMKRL1, GPR16, LTB4R1, LTBR1, P2RY7, P2Y7”: leukotriene B4 receptor Description for “LTB4R2, BLT2, BLTR2, JULF2, KPG_004, LTB4-R_2, LTB4-R2, NOP9”: leukotriene B4 receptor 2
- S1PR: symbol qual_S1PR; KEGG hsa:1901; KEGG hsa:1903; KEGG hsa:53637; KEGG hsa:8698; KEGG hsa:9294; GeneID 1901; GeneID 1903; GeneID 53637. Original Kegg Entry Description for “S1PR1, CD363, CHEDG1, D1S3362, ECGF1, EDG-1, EDG1, FLJ58121, S1P1”: sphingosine-1-phosphate receptor 1 Description for “S1PR3, EDG-3, EDG3, FLJ37523, FLJ93220, LPB3, MGC71696, S1P3”: sphingosine-1-phosphate receptor 3 Description for “S1PR5, EDG8, Edg-8, S1P5, SPPR-1, SPPR-2”: sphingosine-1-phosphate receptor 5 Description for “S1PR4, EDG6, LPC1, S1P4, SLP4”: sphingosine-1-phosphate receptor 4 Description for “S1PR2, AGR16, EDG-5, EDG5, Gpcr13, H218, LPB2, S1P2”: sphingosine-1-phosphate receptor 2
- LPAR: symbol qual_LPAR; KEGG hsa:1902; KEGG hsa:23566; KEGG hsa:2846; KEGG hsa:9170; GeneID 1902; GeneID 23566; GeneID 2846; GeneID 9170. Original Kegg Entry Description for “LPAR1, EDG2, GPR26, Gpcr26, LPA1, Mrec1.3, VZG1, edg-2, rec.1.3, vzg-1”: lysophosphatidic acid receptor 1 Description for “LPAR3, EDG7, Edg-7, FLJ98231, GPCR, HOFNH30, LP-A3, LPA3, RP4-678I3”: lysophosphatidic acid receptor 3 Description for “LPAR4, GPR23, LPA4, P2RY9, P2Y5-LIKE, P2Y9”: lysophosphatidic acid receptor 4 Description for “LPAR2, EDG-4, EDG4, FLJ93869, LPA-2, LPA2”: lysophosphatidic acid receptor 2